Il22ra2
Organism: Mus musculus
Protein name: Interleukin-22 receptor subunit alpha-2

Ligands in cell-cell communication lists:
- Il22 (Interleukin-22): listed by Baccin 2020, Cain 2020, CellTalkDB, ConnectomeDB2025, LIANA mouse consensus, NicheNet v1, OmniPath ligrecextra, Yuzwa 2016; inferred from the human pair; inhibition; Interleukin; secreted ligand; curators' verdict: not expressed; PMID 17027512, 11481447, 11390453, 15120653, 18599299, 19193995, 19285080, 15032600
- Il22b (Interleukin-22b): listed by OmniPath ligrecextra; inhibition; PMID 11390453, 15120653, 18599299, 19193995, 19285080, 15032600, 11481447
- Iltifb: listed by LIANA mouse consensus